Rsad2, radical S-adenosyl methionine domain containing 2 (Rattus norvegicus)

Lipid-related gene in the LIPID MAPS Proteome Database (LMP012728). Gene ID 65190. UniProt O70600.

Synonyms: Vig1; Best5;
Alternate names: radical S-adenosyl methionine domain-containing protein 2; viperin; rsad2 {ECO:0000250 UniProtKB:Q8WXG1}; bone-expressed sequence tag 5 protein; virus inhibitory protein, endoplasmic reticulum-associated, interferon-inducible;
Map Location: 6q16
Summary: protein involved in bone formation [RGD, Feb 2006]
Cofactor: Name=[4Fe-4S] cluster; Xref=ChEBI:CHEBI:49883; Evidence= ; Note=Binds 1 [4Fe-4S] cluster. The cluster is coordinated with 3 cysteines and an exchangeable S-adenosyl-L-methionine. ;
Function: Interferon-inducible iron-sulfur (4FE-4S) cluster- binding antiviral protein which plays a major role in the cell antiviral state induced by type I and type II interferon. Can inhibit a wide range of viruses, including west Nile virus (WNV), dengue virus, sindbis virus, influenza A virus, sendai virus and vesicular stomatitis virus (VSV). Displays antiviral activity against influenza A virus by inhibiting the budding of the virus from the plasma membrane by disturbing the lipid rafts. This is accomplished, at least in part, through binding and inhibition of the enzyme farnesyl diphospate synthase (FPPS), which is essential for the biosynthesis of isoprenoid-derived lipids. Promotes TLR7 and TLR9-dependent production of IFN-beta production in plasmacytoid dendritic cells (pDCs) by facilitating Lys-63'-linked ubiquitination of IRAK1. Plays a role in CD4+ T-cells activation and differentiation. Facilitates T-cell receptor (TCR)-mediated GATA3 activation and optimal T-helper 2 (Th2) cytokine production by modulating NFKB1 and JUNB activities. Can inhibit secretion of soluble proteins (By similarity)
Induction: By interferon type I, type II and LPS. Interferon alpha induction is rapid and transient, peaks 4-6 hours after stimulation and returns to basal levels 24 hours after stimulation. Interferon gamma elicits a more prolonged response where expression remains elevated 48 hours after stimulation. Induced by infection with Vesicular stomatitis virus and pseudorabies virus, presumably through type I interferon pathway
Similarity: Belongs to the radical SAM superfamily. RSAD2 family
Subcellular Location: Endoplasmic reticulum membrane {ECO:0000250}; Peripheral membrane protein ; Cytoplasmic side {ECO:0000250}. Lipid droplet .
Subunit: Homodimer. Interacts (via C-terminus) with VAPA/VAP33 (via C-terminus) and inhibits its interaction with hepatitis virus C (HCV) protein NS5A. Interacts with HADHB, IRAK1 and TRAF6 (By similarity)
Tissue Specificity: In neonatal rat tibia, specifically localized in cells of the periosteum, in osteoblasts lining endosteal and peristeal bone surfaces, to articular surfaces of cartilage and in perichondral cells but not in chondrocytes (at protein level). Expressed predominantly in bone marrow and spleen
KEGG pathways: Influenza A
GO function: 4 iron, 4 sulfur cluster binding (ISS); catalytic activity (IEA); metal ion binding (IEA); protein self-association (ISS)
GO process: CD4-positive, alpha-beta T cell activation (ISS); CD4-positive, alpha-beta T cell differentiation (ISS); defense response to virus (ISS); innate immune response (IEA); negative regulation of protein secretion (ISS); negative regulation of viral genome replication (IEA); ossification (IDA); positive regulation of T-helper 2 cell cytokine production (ISS); positive regulation of toll-like receptor 7 signaling pathway (ISS); positive regulation of toll-like receptor 9 signaling pathway (ISS); regulation of ossification (IDA); response to virus (ISS)
GO component: endoplasmic reticulum (ISS); endoplasmic reticulum membrane (ISS); lipid particle (ISS); mitochondrial inner membrane (IEA); mitochondrial outer membrane (IEA)
Domains: Aldolase-type TIM barrel; Elongator protein 3/MiaB/NifB; Radical SAM; Viperin